MNXR175314: pseudocholinesterase (associated with arylacylamidase)

Reaction: Carboxylates + aniline = ANILIDE + H2O
Not balanced or not checked.
Compounds:
- Carboxylates (MNXM496984; seedM:cpd26675), CHO2*, charge 0, SMILES [*]C(=O)O[H]
- aniline (MNXM741; chebi:17296), C6H7N, charge 0, SMILES NC1=CC=CC=C1
- ANILIDE (MNXM729510; seedM:cpd22276), C7H6NO*, charge 0, SMILES [*]C(=O)NC1=CC=CC=C1
- H2O (WATER; mnx:WATER), H2O, charge 0, SMILES [H]O[H]
EC numbers: 3.5.1.13 (aryl-acylamidase)

The same reaction in each source database:
- ModelSEED rxn19184 (pseudocholinesterase (associated with arylacylamidase); AAA-1; AAA-2; ARYL-ACYLAMIDASE-RXN.c; aryl-acylamidase; aryl-acylamide amidohydrolase; brain acetylcholinesterase (is associated with AAA-2)): H2O + ANILIDE = H+ + Aniline + Carboxylates
